N4BP1
Type: protein
Organism: Homo sapiens
Identifier: O75113
Protein name: NEDD4-binding protein 1

Curated causal relations that act on it:
- NEDD4 (E3 ubiquitin-protein ligase NEDD4) up-regulates the activity of N4BP1 by monoubiquitination.
  Evidence (PMID 17114934; Homo sapiens): This observation, together with the monoubiquitination of Nedd4-BP1 by the ubiquitin ligase Nedd4 suggests that the NYN domain proteins of eukaryotes are regulated by monoubiquitination. Given the localization of Nedd4-BP1 to punctuate nuclear bodies, it is likely that they are parts of nuclear RNA-processing complexes that are dependent on monoubiquitination for their assembly.